# Vaccinia immune globulin (USP)
KEGG drug D06271
Also called: CNJ-016 (TN); VIGIV (TN)

## Efficacy
- Immunizing agent (passive)

## Diseases
- Progressive vaccinia
- Severe generalized vaccinia

## Classification
- Anatomical Therapeutic Chemical (ATC) classification > J ANTIINFECTIVES FOR SYSTEMIC USE > J06 IMMUNE SERA AND IMMUNOGLOBULINS > J06B IMMUNOGLOBULINS > J06BB Specific immunoglobulins > J06BB07 Vaccinia immunoglobulin

## Comment
- ATC code: J06BB07
- Product: D06271<US>

## Cross-references
- PubChem: 47207929
